Reaction: acetyl-CoA (MNXM1104266) + L-homoserine (MNXM353) = O-acetyl-L-homoserine (MNXM1371312) + CoA (MNXM727276)
Mass and charge balanced.

The same reaction in each source database:
- KEGG: Acetyl-CoA + L-Homoserine <=> CoA + O-Acetyl-L-homoserine
- MetaCyc: L-homoserine + acetyl-CoA <=> O-acetyl-L-homoserine + coenzyme A
- Rhea: L-homoserine + acetyl-CoA = O-acetyl-L-homoserine + CoA
- SABIO-RK: Acetyl-CoA + L-Homoserine = Coenzyme A + O-Acetyl-L-homoserine
- ModelSEED: Acetyl-CoA + L-Homoserine = CoA + O-Acetyl-L-homoserine
- VMH: Acetyl-CoA + L-homoserine => Coenzyme A + O-Acetyl-L-homoserine

Names: acetyl-CoA:L-homoserine O-acetyltransferase; Acetyl-CoA:L-homoserine O-acetyltransferase; L-homoserine O-acetyltransferase; R01776; homoserine O-acetyltransferase; homoserine O-trans-acetylase; homoserine acetyltransferase; homoserine o-acetyltransferase; homoserine transacetylase; homoserine-O-transacetylase; homoserineO-trans-acetylase
EC numbers: 2.3.1.31 (homoserine O-acetyltransferase)
Source identifiers: KEGG R01776, MetaCyc HOMOSERINE-O-ACETYLTRANSFERASE-RXN, Rhea 13701, SABIO-RK 1869, ModelSEED rxn01303, VMH HSERTA
MetaNetX MNXR145261
